An enzyme

The enzyme described above: Transferred to 2.3.3.3
EC 4.1.3.28
Class: Lyases > Carbon-carbon lyases > Oxo-acid-lyases

[Comment]
- Transferred entry: citrate (Re)-synthase. Now EC 2.3.3.3, citrate (Re)-synthase

[History]
- EC 4.1.3.28 created 1972, deleted 2002
